Ligand: A0A0R4J039
Organism: Mus musculus

Receptors in cell-cell communication lists:
Fcgr1 (High affinity immunoglobulin gamma Fc receptor I): listed by OmniPath ligrecextra; PMID 10421785